EC 2.3.2.B17: ergosteryl-3beta-O-L-aspartate synthase (BRENDA)
BRENDA pathways: aspartate and asparagine metabolism

Protein in Aspergillus oryzae: erdS (Q2URG4) (cf. EC 6.1.1.12) [Yakobov 2020]
Natural substrates and products in Aspergillus oryzae: ATP + Asp + ergosterol -> AMP + diphosphate + ergosteryl-3beta-O-L-aspartate [Yakobov 2020]; ATP + Asp + tRNAAsn -> AMP + diphosphate + L-aspartyl-tRNAAsn [Yakobov 2020]; ergosterol + L-aspartyl-tRNAAsn -> ergosteryl-3beta-O-L-aspartate + tRNAAsn [Yakobov 2020]; a bifunctional enzyme, ergosteryl-3beta-O-L-aspartate synthase ErdS, is responsible for synthesis of ergosteryl-3beta-O-L-aspartate. ErdS produces aspartyl-tRNAAsp, reaction of EC 6.1.1.12, and transfers aspartate from Asp-tRNAAsp onto ergosterol [Yakobov 2020]
Substrates and products in Aspergillus oryzae: ATP + L-aspartate + ergosterol -> AMP + diphosphate + ergosteryl-3beta-O-L-aspartate [Yakobov 2020]
Function in Aspergillus oryzae: evolution (ErdS corresponds to a unique fusion of an aspartyl-tRNA synthetase that produces aspartyl-tRNAAsp and of a Domain of Unknown Function 2156, which actually transfers aspartate from Asp-tRNAAsp onto ergosterol. The entire ergosteryl-3beta-O-L-aspartate synthesis/degradation pathway is conserved across higher fungi) [Yakobov 2020]; physiological function (ergosteryl-3beta-O-L-aspartate is a type of sterol conjugate, specific to fungi, that is produced by ErdSs enzymes, through a tRNA-dependent process. Fusion of the AspRS and the transferase (DUF2156) domain is required for full activity. ErdS mutants grow normally on solid media. Removal of the Asp group from ergosteryl-3beta-O-L-aspartate is catalyzed by a second enzyme, ErdH, that is a ergosteryl-3beta-O-L-aspartate hydrolase participating in the turnover of the conjugated sterol in vivo) [Yakobov 2020]
Source tissue in Aspergillus oryzae: mycelium [Yakobov 2020]
Names used in Aspergillus oryzae: AO090005000838 [Yakobov 2020]; DUF2156 domain protein [Yakobov 2020]; ErdS [Yakobov 2020]; ergosteryl-3beta-O-L-aspartate synthase [Yakobov 2020]

Protein in Aspergillus fumigatus: erdS (Q4WKG3) (cf. EC 6.1.1.12) [Yakobov 2020]
Substrates and products in Aspergillus fumigatus: ATP + Asp + ergosterol -> AMP + diphosphate + ergosteryl-3beta-O-L-aspartate [Yakobov 2020]; ATP + Asp + tRNAAsn -> AMP + diphosphate + L-aspartyl-tRNAAsn [Yakobov 2020]; ergosterol + L-aspartyl-tRNAAsn -> ergosteryl-3beta-O-L-aspartate + tRNAAsn [Yakobov 2020]; a bifunctional enzyme, ergosteryl-3beta-O-L-aspartate synthase ErdS, is responsible for synthesis of ergosteryl-3beta-O-L-aspartate. ErdS produces aspartyl-tRNAAsp, reaction of EC 6.1.1.12, and transfers aspartate from Asp-tRNAAsp onto ergosterol [Yakobov 2020]
Function in Aspergillus fumigatus: evolution (ErdS corresponds to a unique fusion of an aspartyl-tRNA synthetase that produces aspartyl-tRNAAsp and of a Domain of Unknown Function 2156, which actually transfers aspartate from Asp-tRNAAsp onto ergosterol. The entire ergosteryl-3beta-O-L-aspartate synthesis/degradation pathway is conserved across higher fungi) [Yakobov 2020]; physiological function (ergosteryl-3beta-O-L-aspartate is a type of sterol conjugate, specific to fungi, that is produced by ErdS enzymes, through a tRNA-dependent process. Fusion of the AspRS and the transferase (DUF2156) domain is required for full activity. ErdS mutants grow normally on solid media. Removal of the Asp group from ergosteryl-3beta-O-L-aspartate is catalyzed by a second enzyme, ErdH, that is a ergosteryl-3beta-O-L-aspartate hydrolase participating in the turnover of the conjugated sterol in vivo) [Yakobov 2020]
Source tissue in Aspergillus fumigatus: mycelium [Yakobov 2020]
Names used in Aspergillus fumigatus: AFUA_1g02570 [Yakobov 2020]; DUF2156 domain protein [Yakobov 2020]; ErdS [Yakobov 2020]; ergosteryl-3beta-O-L-aspartate synthase [Yakobov 2020]

Protein in Aspergillus oryzae ATCC 42149: erdS (Q2URG4) (cf. EC 6.1.1.12) [Yakobov 2020]
Natural substrates and products in Aspergillus oryzae ATCC 42149: ATP + Asp + ergosterol -> AMP + diphosphate + ergosteryl-3beta-O-L-aspartate [Yakobov 2020]; ATP + Asp + tRNAAsn -> AMP + diphosphate + L-aspartyl-tRNAAsn [Yakobov 2020]; ergosterol + L-aspartyl-tRNAAsn -> ergosteryl-3beta-O-L-aspartate + tRNAAsn [Yakobov 2020]; a bifunctional enzyme, ergosteryl-3beta-O-L-aspartate synthase ErdS, is responsible for synthesis of ergosteryl-3beta-O-L-aspartate. ErdS produces aspartyl-tRNAAsp, reaction of EC 6.1.1.12, and transfers aspartate from Asp-tRNAAsp onto ergosterol [Yakobov 2020]
Substrates and products in Aspergillus oryzae ATCC 42149: ATP + L-aspartate + ergosterol -> AMP + diphosphate + ergosteryl-3beta-O-L-aspartate [Yakobov 2020]

Protein in Aspergillus fumigatus ATCC MYA-4609: erdS (Q4WKG3) (cf. EC 6.1.1.12) [Yakobov 2020]
Substrates and products in Aspergillus fumigatus ATCC MYA-4609: ATP + Asp + ergosterol -> AMP + diphosphate + ergosteryl-3beta-O-L-aspartate [Yakobov 2020]; ATP + Asp + tRNAAsn -> AMP + diphosphate + L-aspartyl-tRNAAsn [Yakobov 2020]; ergosterol + L-aspartyl-tRNAAsn -> ergosteryl-3beta-O-L-aspartate + tRNAAsn [Yakobov 2020]; a bifunctional enzyme, ergosteryl-3beta-O-L-aspartate synthase ErdS, is responsible for synthesis of ergosteryl-3beta-O-L-aspartate. ErdS produces aspartyl-tRNAAsp, reaction of EC 6.1.1.12, and transfers aspartate from Asp-tRNAAsp onto ergosterol [Yakobov 2020]

References:
[Yakobov 2020] Yakobov, N.; Fischer, F.; Mahmoudi, N.; Saga, Y.; Grube, C.D.; Roy, H.; Senger, B.; Grob, G.; Tatematsu, S.; Yokokawa, D.; Mouyna, I.; Latge, J.-P.; Nakajima, H.; Kushiro, T.; Becker, H.D. RNA-dependent sterol aspartylation in fungi (2020), Proc. Natl. Acad. Sci. USA, 117, 14948-14957 .